Sulfites
Homo sapiens, Comparative Toxicogenomics Database, MeSH D013447

Interactions in context:
- Sulfites inhibits the reaction [Dichloroacetic Acid results in decreased activity of GSTZ1 protein] (PMID 24632415)
